Ligand: 5HT (made or released through uptake)
Organism: Homo sapiens

Receptors in cell-cell communication lists:
SLC6A4 (Sodium-dependent serotonin transporter): listed by NeuronChatDB; Neurotransmitter